A KEGG ortholog group

Reactions catalysed
* ATP + D-Ribulose <=> ADP + D-Ribulose 5-phosphate (R01526)
* ATP + L-Ribulose <=> ADP + L-Ribulose 5-phosphate (R02439)

Pathways
* Pentose and glucuronate interconversions (map00040)
* Metabolic pathways (map01100)

Functional classification
* Enzymes > 2. Transferases > 2.7  Transferring phosphorus-containing groups > 2.7.1  Phosphotransferases with an alcohol group as acceptor > 2.7.1.16  this ortholog

The ortholog described above: ribulokinase
KEGG ortholog K24707
EC: 2.7.1.16

Cross-references
* COG: COG1070
* GO: 0008741

References
* Sutter JM et al. Pentose degradation in archaea: Halorhabdus species degrade D-xylose, L-arabinose and D-ribose via bacterial-type pathways. Extremophiles 24:759-772 (2020) doi:10.1007/s00792-020-01192-y
